BMPR1A (bone morphogenetic protein receptor type 1A)
Homo sapiens, iPTMnet

Substrates (phosphorylation sites) (2):
- SACK1G (scaffolding CK1 anchoring protein G): S610 (SIGNOR); PMID 24554596
- SMAD1 (SMAD family member 1): S463 (SIGNOR); S465 (SIGNOR); PMID 9136927
